Compound: 2'-Hydroxydihydrodaidzein
KEGG compound C03567
Also called: 2'-Hydroxy-2,3-dihydrodaidzein

[Properties]
  Formula: C15H12O5
  Exact mass: 272.0685
  Mol weight: 272.25

[Reactions]
  2'-Hydroxydihydrodaidzein + NADP+ <=> 2'-Hydroxydaidzein + NADPH + H+ (R03962, EC 1.3.1.51)
  2'-Hydroxydihydrodaidzein + NADPH + H+ <=> 3,9-Dihydroxypterocarpan + NADP+ + H2O (R07728)

[Pathways]
  Isoflavonoid biosynthesis (map00943)
  Biosynthesis of secondary metabolites (map01110)

[Classification]
  Lipids > PK  Polyketides > PK12 Flavonoids > PK1205 Isoflavonoids
  Phytochemical compounds > Flavonoids > Isoflavonoids > Isoflavanones

[Cross-references]
  PubChem: 6359
  ChEBI: 16035
  LIPIDMAPS: LMPK12050463
  KNApSAcK: C00009535
  J-GLOBAL: J346.405I
